Organism: Streptomyces griseus subsp. griseus (strain JCM 4626 / CBS 651.72 / NBRC 13350 / KCC S-0626 / ISP 5235)

Member: D-alanine--D-alanine ligase, gene ddl (SGR_1921), UniProt B1VYZ5, EC 6.3.2.4
  2 D-alanine + ATP = D-alanyl-D-alanine + ADP + phosphate + H(+) [RHEA:11224]
  Cofactors: Mg(2+), Mn(2+)
  Location: Cytoplasm
  Function: Cell wall formation.
  Evidence for the pathway: by sequence model
Member: Phospho-N-acetylmuramoyl-pentapeptide-transferase, gene mraY (SGR_5418), UniProt B1W0I7, EC 2.7.8.13
  UDP-N-acetyl-alpha-D-muramoyl-L-alanyl-gamma-D-glutamyl-meso-2,6-diaminopimeloyl-D-alanyl-D-alanine + di-trans,octa-cis-undecaprenyl phosphate = di-trans,octa-cis-undecaprenyl diphospho-N-acetyl-alpha-D-muramoyl-L-alanyl-D-glutamyl-meso-2,6-diaminopimeloyl-D-alanyl-D-alanine + UMP [RHEA:28386]
  Cofactors: Mg(2+)
  Location: Cell membrane; Multi-pass membrane protein
  Evidence for the pathway: by sequence model
Member: UDP-N-acetylmuramate--L-alanine ligase, gene murC (SGR_1456), UniProt B1VWF9, EC 6.3.2.8
  UDP-N-acetyl-alpha-D-muramate + L-alanine + ATP = UDP-N-acetyl-alpha-D-muramoyl-L-alanine + ADP + phosphate + H(+) [RHEA:23372]
  Location: Cytoplasm
  Function: Cell wall formation.
  Evidence for the pathway: by sequence model

Pathway: peptidoglycan biosynthesis (cell wall biogenesis) in Streptomyces griseus subsp. griseus (strain JCM 4626 / CBS 651.72 / NBRC 13350 / KCC S-0626 / ISP 5235).
